Reaction: Cellodextrin <=> Cellobiose
KEGG reaction R11308

## Equation
Cellodextrin <=> Cellobiose

## Compounds
* Cellobiose (C00185, C12H22O11)
* Cellodextrin (C01898, H2O(C6H10O5)n)

## Pathways
* Starch and sucrose metabolism (map00500)
* Metabolic pathways (map01100)

## Enzymes
* cellulase (EC 3.2.1.4)
* cellulose 1,4-beta-cellobiosidase (non-reducing end) (EC 3.2.1.91)

## Orthologs
* endoglucanase (K01179): Arabidopsis CEL2, CEL5, GH9B6, GH9C1, GH9C2, KOR2, GH9B1, CEL3, GH9B9, GH9B10, GH9B11, GH9B12, GH9A4, GH9B13, GH9C3, GH9A3, GH9B16, GH9B17, GH9B18, GH9A1
* cellulose 1,4-beta-cellobiosidase (CBH1, K01225)
* cellulase (CELB, K19357)
* cellulose 1,4-beta-cellobiosidase (CBH2, cbhA, K19668)

## Comment
* endo-type cleavage (ec 3.2.1.4)
* exo-type cleavage (ec 3.2.1.91)
